SALL1
Type: protein
Organism: Homo sapiens
Identifier: Q9NSC2
Protein name: Sal-like protein 1

Curated causal relations that act on it:
- SALL4 (Sal-like protein 4) represses the expression of SALL1 by transcriptional regulation (indirect).
  Evidence (PMID 19440552; Homo sapiens): Stem cell factor SALL4 represses the transcriptions of PTEN and SALL1 through an epigenetic repressor complex.